Lipopolysaccharides (part 31 of 46)
Homo sapiens, Comparative Toxicogenomics Database, MeSH D008070

- [S-(1,2-dichlorovinyl)cysteine co-treated with Lipopolysaccharides] results in decreased expression of PLPPR3 mRNA (PMID 35811015)
- [S-(1,2-dichlorovinyl)cysteine affects the susceptibility to Lipopolysaccharides] which results in increased expression of PLS3 mRNA (PMID 35811015)
- S-(1,2-dichlorovinyl)cysteine inhibits the reaction [Lipopolysaccharides results in increased expression of PLSCR1 mRNA] (PMID 35811015)
- [S-(1,2-dichlorovinyl)cysteine affects the susceptibility to Lipopolysaccharides] which results in increased expression of PLSCR2 mRNA (PMID 35811015)
- [S-(1,2-dichlorovinyl)cysteine co-treated with Lipopolysaccharides] results in increased expression of PLSCR2 mRNA (PMID 35811015)
- [S-(1,2-dichlorovinyl)cysteine affects the susceptibility to Lipopolysaccharides] which results in increased expression of PLSCR4 mRNA (PMID 35811015)
- [S-(1,2-dichlorovinyl)cysteine affects the susceptibility to Lipopolysaccharides] which results in increased expression of PLVAP mRNA (PMID 35811015)
- [S-(1,2-dichlorovinyl)cysteine co-treated with Lipopolysaccharides] results in decreased expression of PLVAP mRNA (PMID 35811015)
- [S-(1,2-dichlorovinyl)cysteine co-treated with Lipopolysaccharides] results in decreased expression of PLXDC2 mRNA (PMID 35811015)
- [S-(1,2-dichlorovinyl)cysteine affects the susceptibility to Lipopolysaccharides] which results in increased expression of PMAIP1 mRNA (PMID 35811015)
- [S-(1,2-dichlorovinyl)cysteine affects the susceptibility to Lipopolysaccharides] which results in increased expression of PMEL mRNA (PMID 35811015)
- [S-(1,2-dichlorovinyl)cysteine co-treated with Lipopolysaccharides] results in increased expression of PMEL mRNA (PMID 35811015)
- [S-(1,2-dichlorovinyl)cysteine affects the susceptibility to Lipopolysaccharides] which results in increased expression of PMEPA1 mRNA (PMID 35811015)
- [S-(1,2-dichlorovinyl)cysteine co-treated with Lipopolysaccharides] results in decreased expression of PMEPA1 mRNA (PMID 35811015)
- [S-(1,2-dichlorovinyl)cysteine affects the susceptibility to Lipopolysaccharides] which results in increased expression of PMFBP1 mRNA (PMID 35811015)
- [S-(1,2-dichlorovinyl)cysteine affects the susceptibility to Lipopolysaccharides] which results in increased expression of PML mRNA (PMID 35811015)
- [S-(1,2-dichlorovinyl)cysteine affects the susceptibility to Lipopolysaccharides] which results in increased expression of PMP22 mRNA (PMID 35811015)
- [S-(1,2-dichlorovinyl)cysteine co-treated with Lipopolysaccharides] results in decreased expression of PMP22 mRNA (PMID 35811015)
- [S-(1,2-dichlorovinyl)cysteine co-treated with Lipopolysaccharides] results in decreased expression of PNCK mRNA (PMID 35811015)
- Lipopolysaccharides inhibits the reaction [Propofol results in decreased expression of PNN mRNA] (PMID 35953652)
- Lipopolysaccharides inhibits the reaction [Sevoflurane results in decreased expression of PNN mRNA] (PMID 35953652)
- [S-(1,2-dichlorovinyl)cysteine co-treated with Lipopolysaccharides] results in increased expression of PNPLA1 mRNA (PMID 35811015)
- [S-(1,2-dichlorovinyl)cysteine affects the susceptibility to Lipopolysaccharides] which results in increased expression of PNPT1 mRNA (PMID 35811015)
- [S-(1,2-dichlorovinyl)cysteine co-treated with Lipopolysaccharides] results in decreased expression of PODXL mRNA (PMID 35811015)
- [S-(1,2-dichlorovinyl)cysteine affects the susceptibility to Lipopolysaccharides] which results in increased expression of POF1B mRNA (PMID 35811015)
- [S-(1,2-dichlorovinyl)cysteine co-treated with Lipopolysaccharides] results in increased expression of POF1B mRNA (PMID 35811015)
- [Acetaminophen co-treated with Lipopolysaccharides] results in increased expression of POLG2 mRNA (PMID 31059760)
- [S-(1,2-dichlorovinyl)cysteine affects the susceptibility to Lipopolysaccharides] which results in increased expression of POPDC2 mRNA (PMID 35811015)
- [S-(1,2-dichlorovinyl)cysteine co-treated with Lipopolysaccharides] results in increased expression of POPDC2 mRNA (PMID 35811015)
- [S-(1,2-dichlorovinyl)cysteine co-treated with Lipopolysaccharides] results in increased expression of POPDC3 mRNA (PMID 35811015)
- [usnic acid co-treated with Lipopolysaccharides] results in decreased expression of POR mRNA (PMID 22777745)
- S-(1,2-dichlorovinyl)cysteine inhibits the reaction [Lipopolysaccharides results in increased expression of POU2AF3 mRNA] (PMID 35811015)
- coenzyme Q10 inhibits the reaction [Lipopolysaccharides results in increased expression of POU2F1 mRNA] (PMID 21370964)
- [S-(1,2-dichlorovinyl)cysteine affects the susceptibility to Lipopolysaccharides] which results in increased expression of POU4F2 mRNA (PMID 35811015)
- [S-(1,2-dichlorovinyl)cysteine affects the susceptibility to Lipopolysaccharides] which results in increased expression of POU5F1B mRNA (PMID 35811015)
- [S-(1,2-dichlorovinyl)cysteine affects the susceptibility to Lipopolysaccharides] which results in increased expression of PP2D1 mRNA (PMID 35811015)
- [Acetaminophen co-treated with Lipopolysaccharides] results in increased expression of PPA2 mRNA (PMID 31059760)
- PPARA protein affects the reaction [perfluorooctanoic acid inhibits the reaction [Lipopolysaccharides results in increased secretion of TNF protein]] (PMID 21075133)
- 15-deoxy-delta(12,14)-prostaglandin J2 inhibits the reaction [Lipopolysaccharides results in decreased expression of PPARG mRNA] (PMID 12604364)
- [Butyric Acid co-treated with Lipopolysaccharides] results in increased expression of PPARG mRNA (PMID 29751049)
- ciglitazone inhibits the reaction [Lipopolysaccharides results in decreased expression of PPARG mRNA] (PMID 12604364)
- pirinixic acid inhibits the reaction [Lipopolysaccharides results in decreased expression of PPARG mRNA] (PMID 12604364)
- PPARG mutant form inhibits the reaction [Telmisartan inhibits the reaction [Lipopolysaccharides results in increased expression of TNF mRNA]] (PMID 22124178)
- Rutin affects the reaction [Lipopolysaccharides results in decreased expression of PPARG mRNA] (PMID 38555047)
- [Lipopolysaccharides co-treated with Adenosine Triphosphate] results in decreased expression of PPARGC1A protein (PMID 38135199)
- malvidin inhibits the reaction [[Lipopolysaccharides co-treated with Adenosine Triphosphate] results in decreased expression of PPARGC1A protein] (PMID 38135199)
- S-(1,2-dichlorovinyl)cysteine inhibits the reaction [Lipopolysaccharides results in decreased expression of PPARGC1A mRNA] (PMID 35811015)
- Plant Extracts affects the reaction [Lipopolysaccharides affects the expression of PPBP mRNA] (PMID 28070326)
- [S-(1,2-dichlorovinyl)cysteine affects the susceptibility to Lipopolysaccharides] which results in increased expression of PPBPP2 mRNA (PMID 35811015)
- [S-(1,2-dichlorovinyl)cysteine co-treated with Lipopolysaccharides] results in increased expression of PPBPP2 mRNA (PMID 35811015)
- [S-(1,2-dichlorovinyl)cysteine affects the susceptibility to Lipopolysaccharides] which results in increased expression of PPDPFL mRNA (PMID 35811015)
- [S-(1,2-dichlorovinyl)cysteine affects the susceptibility to Lipopolysaccharides] which results in increased expression of PPFIA2 mRNA (PMID 35811015)
- [S-(1,2-dichlorovinyl)cysteine co-treated with Lipopolysaccharides] results in decreased expression of PPFIA2 mRNA (PMID 35811015)
- [S-(1,2-dichlorovinyl)cysteine affects the susceptibility to Lipopolysaccharides] which results in increased expression of PPIAP46 mRNA (PMID 35811015)
- [S-(1,2-dichlorovinyl)cysteine co-treated with Lipopolysaccharides] results in decreased expression of PPIAP46 mRNA (PMID 35811015)
- [S-(1,2-dichlorovinyl)cysteine co-treated with Lipopolysaccharides] results in decreased expression of PPL mRNA (PMID 35811015)
- [S-(1,2-dichlorovinyl)cysteine affects the susceptibility to Lipopolysaccharides] which results in increased expression of PPM1E mRNA (PMID 35811015)
- [S-(1,2-dichlorovinyl)cysteine co-treated with Lipopolysaccharides] results in decreased expression of PPM1E mRNA (PMID 35811015)
- S-(1,2-dichlorovinyl)cysteine inhibits the reaction [Lipopolysaccharides results in increased expression of PPM1K mRNA] (PMID 35811015)
- [S-(1,2-dichlorovinyl)cysteine co-treated with Lipopolysaccharides] results in decreased expression of PPP1R16B mRNA (PMID 35811015)
- S-(1,2-dichlorovinyl)cysteine promotes the reaction [Lipopolysaccharides results in decreased expression of PPP1R16B mRNA] (PMID 35811015)
- [S-(1,2-dichlorovinyl)cysteine co-treated with Lipopolysaccharides] results in increased expression of PPP1R27 mRNA (PMID 35811015)
- [S-(1,2-dichlorovinyl)cysteine co-treated with Lipopolysaccharides] results in increased expression of PPP1R2P1 mRNA (PMID 35811015)
- [S-(1,2-dichlorovinyl)cysteine affects the susceptibility to Lipopolysaccharides] which results in increased expression of PPP1R35-AS1 mRNA (PMID 35811015)
- [S-(1,2-dichlorovinyl)cysteine affects the susceptibility to Lipopolysaccharides] which results in increased expression of PPP1R3A mRNA (PMID 35811015)
- [S-(1,2-dichlorovinyl)cysteine affects the susceptibility to Lipopolysaccharides] which results in increased expression of PPP1R3G mRNA (PMID 35811015)
- [S-(1,2-dichlorovinyl)cysteine co-treated with Lipopolysaccharides] results in decreased expression of PPP1R3G mRNA (PMID 35811015)
- [S-(1,2-dichlorovinyl)cysteine affects the susceptibility to Lipopolysaccharides] which results in increased expression of PPP1R42 mRNA (PMID 35811015)
- coenzyme Q10 inhibits the reaction [Lipopolysaccharides results in increased expression of PPP2R5C mRNA] (PMID 21370964)
- [S-(1,2-dichlorovinyl)cysteine affects the susceptibility to Lipopolysaccharides] which results in increased expression of PPP3CC mRNA (PMID 35811015)
- [S-(1,2-dichlorovinyl)cysteine affects the susceptibility to Lipopolysaccharides] which results in increased expression of PPP4R4 mRNA (PMID 35811015)
- [S-(1,2-dichlorovinyl)cysteine co-treated with Lipopolysaccharides] results in increased expression of PPP4R4 mRNA (PMID 35811015)
- [S-(1,2-dichlorovinyl)cysteine co-treated with Lipopolysaccharides] results in decreased expression of PRAG1 mRNA (PMID 35811015)
- S-(1,2-dichlorovinyl)cysteine inhibits the reaction [Lipopolysaccharides results in increased expression of PRAL mRNA] (PMID 35811015)
- [S-(1,2-dichlorovinyl)cysteine affects the susceptibility to Lipopolysaccharides] which results in increased expression of PRAM1 mRNA (PMID 35811015)
- [S-(1,2-dichlorovinyl)cysteine co-treated with Lipopolysaccharides] results in decreased expression of PRAM1 mRNA (PMID 35811015)
- [S-(1,2-dichlorovinyl)cysteine co-treated with Lipopolysaccharides] results in increased expression of PRDM7 mRNA (PMID 35811015)
- [Acetaminophen co-treated with Lipopolysaccharides] results in increased expression of PRDX1 mRNA (PMID 31059760)
- [Acetaminophen co-treated with Lipopolysaccharides] results in decreased expression of PRDX3 mRNA (PMID 31059760)
- Auranofin promotes the reaction [[Lipopolysaccharides co-treated with Peptidoglycan] results in increased expression of PRDX3 protein] (PMID 21355852)
- [[Lipopolysaccharides co-treated with Peptidoglycan] co-treated with Thiomalates] results in increased expression of PRDX3 protein (PMID 21355852)
- [Lipopolysaccharides co-treated with Peptidoglycan] results in increased expression of PRDX3 protein (PMID 21355852)
- [Acetaminophen co-treated with Lipopolysaccharides] results in decreased expression of PRDX5 mRNA (PMID 31059760)
- [S-(1,2-dichlorovinyl)cysteine co-treated with Lipopolysaccharides] results in increased expression of PRECSIT mRNA (PMID 35811015)
- [S-(1,2-dichlorovinyl)cysteine co-treated with Lipopolysaccharides] results in decreased expression of PRICKLE1 mRNA (PMID 35811015)
- [S-(1,2-dichlorovinyl)cysteine affects the susceptibility to Lipopolysaccharides] which results in increased expression of PRICKLE2 mRNA (PMID 35811015)
- [S-(1,2-dichlorovinyl)cysteine co-treated with Lipopolysaccharides] results in decreased expression of PRICKLE2 mRNA (PMID 35811015)
- [S-(1,2-dichlorovinyl)cysteine affects the susceptibility to Lipopolysaccharides] which results in increased expression of PRIM1 mRNA (PMID 35811015)
- PRKAA1 protein promotes the reaction [Berberine inhibits the reaction [Lipopolysaccharides results in increased expression of PTGS2 mRNA]] (PMID 40010574)
- PRKAA1 protein promotes the reaction [Berberine inhibits the reaction [Lipopolysaccharides results in increased expression of PTGS2 protein]] (PMID 40010574)
- PRKAA1 protein promotes the reaction [Berberine inhibits the reaction [Lipopolysaccharides results in increased expression of TNF mRNA]] (PMID 40010574)
- PRKAA1 protein promotes the reaction [Berberine inhibits the reaction [Lipopolysaccharides results in increased expression of TNF protein]] (PMID 40010574)
- puerarin inhibits the reaction [Lipopolysaccharides results in decreased phosphorylation of PRKAA1 protein] (PMID 35331853)
- PRKAA2 protein promotes the reaction [Berberine inhibits the reaction [Lipopolysaccharides results in increased expression of PTGS2 mRNA]] (PMID 40010574)
- PRKAA2 protein promotes the reaction [Berberine inhibits the reaction [Lipopolysaccharides results in increased expression of PTGS2 protein]] (PMID 40010574)
- PRKAA2 protein promotes the reaction [Berberine inhibits the reaction [Lipopolysaccharides results in increased expression of TNF mRNA]] (PMID 40010574)
- PRKAA2 protein promotes the reaction [Berberine inhibits the reaction [Lipopolysaccharides results in increased expression of TNF protein]] (PMID 40010574)
- [S-(1,2-dichlorovinyl)cysteine co-treated with Lipopolysaccharides] results in increased expression of PRKACB-DT mRNA (PMID 35811015)
- CRT 0066101 inhibits the reaction [Lipopolysaccharides results in increased expression of and results in increased phosphorylation of PRKD2 protein] (PMID 37182445)
- Lipopolysaccharides results in increased expression of and results in increased phosphorylation of PRKD2 protein (PMID 37182445)
- [S-(1,2-dichlorovinyl)cysteine affects the susceptibility to Lipopolysaccharides] which results in increased expression of PRKY mRNA (PMID 35811015)
- [S-(1,2-dichlorovinyl)cysteine affects the susceptibility to Lipopolysaccharides] which results in increased expression of PROC mRNA (PMID 35811015)
- [S-(1,2-dichlorovinyl)cysteine affects the susceptibility to Lipopolysaccharides] which results in increased expression of PROKR2 mRNA (PMID 35811015)
- Plant Extracts affects the reaction [Lipopolysaccharides affects the expression of PRP4K mRNA] (PMID 28070326)
- [S-(1,2-dichlorovinyl)cysteine co-treated with Lipopolysaccharides] results in increased expression of PRPS1L1 mRNA (PMID 35811015)
- [S-(1,2-dichlorovinyl)cysteine affects the susceptibility to Lipopolysaccharides] which results in increased expression of PRR12 mRNA (PMID 35811015)
- [S-(1,2-dichlorovinyl)cysteine co-treated with Lipopolysaccharides] results in decreased expression of PRR12 mRNA (PMID 35811015)
- S-(1,2-dichlorovinyl)cysteine inhibits the reaction [Lipopolysaccharides results in increased expression of PRR18 mRNA] (PMID 35811015)
- [S-(1,2-dichlorovinyl)cysteine affects the susceptibility to Lipopolysaccharides] which results in increased expression of PRR20G mRNA (PMID 35811015)
- [S-(1,2-dichlorovinyl)cysteine co-treated with Lipopolysaccharides] results in increased expression of PRR20G mRNA (PMID 35811015)
- [S-(1,2-dichlorovinyl)cysteine affects the susceptibility to Lipopolysaccharides] which results in increased expression of PRR34 mRNA (PMID 35811015)
- [S-(1,2-dichlorovinyl)cysteine affects the susceptibility to Lipopolysaccharides] which results in increased expression of PRR5L mRNA (PMID 35811015)
- [S-(1,2-dichlorovinyl)cysteine co-treated with Lipopolysaccharides] results in decreased expression of PRR5L mRNA (PMID 35811015)
- [S-(1,2-dichlorovinyl)cysteine affects the susceptibility to Lipopolysaccharides] which results in increased expression of PRR7 mRNA (PMID 35811015)
- [S-(1,2-dichlorovinyl)cysteine co-treated with Lipopolysaccharides] results in decreased expression of PRR7 mRNA (PMID 35811015)
- [S-(1,2-dichlorovinyl)cysteine affects the susceptibility to Lipopolysaccharides] which results in increased expression of PRRX1 mRNA (PMID 35811015)
- [S-(1,2-dichlorovinyl)cysteine co-treated with Lipopolysaccharides] results in increased expression of PRRX1 mRNA (PMID 35811015)
- [S-(1,2-dichlorovinyl)cysteine co-treated with Lipopolysaccharides] results in increased expression of PRSS35 mRNA (PMID 35811015)
- [S-(1,2-dichlorovinyl)cysteine co-treated with Lipopolysaccharides] results in decreased expression of PRUNE2 mRNA (PMID 35811015)
- [S-(1,2-dichlorovinyl)cysteine co-treated with Lipopolysaccharides] results in decreased expression of PRX mRNA (PMID 35811015)
- [S-(1,2-dichlorovinyl)cysteine affects the susceptibility to Lipopolysaccharides] which results in increased expression of PSAT1P1 mRNA (PMID 35811015)
- [S-(1,2-dichlorovinyl)cysteine co-treated with Lipopolysaccharides] results in increased expression of PSAT1P1 mRNA (PMID 35811015)
- [S-(1,2-dichlorovinyl)cysteine affects the susceptibility to Lipopolysaccharides] which results in increased expression of PSCA mRNA (PMID 35811015)
- coenzyme Q10 inhibits the reaction [Lipopolysaccharides results in increased expression of PSD3 mRNA] (PMID 21370964)
- [S-(1,2-dichlorovinyl)cysteine co-treated with Lipopolysaccharides] results in decreased expression of PSEN2 mRNA (PMID 35811015)
- [S-(1,2-dichlorovinyl)cysteine affects the susceptibility to Lipopolysaccharides] which results in increased expression of PSMB11 mRNA (PMID 35811015)
- [S-(1,2-dichlorovinyl)cysteine co-treated with Lipopolysaccharides] results in increased expression of PSMB11 mRNA (PMID 35811015)
- [Lipopolysaccharides co-treated with Resveratrol] results in decreased expression of PSME4 mRNA (PMID 26667767)
- [S-(1,2-dichlorovinyl)cysteine affects the susceptibility to Lipopolysaccharides] which results in increased expression of PSRC1 mRNA (PMID 35811015)
- [S-(1,2-dichlorovinyl)cysteine co-treated with Lipopolysaccharides] results in decreased expression of PSRC1 mRNA (PMID 35811015)
- [S-(1,2-dichlorovinyl)cysteine affects the susceptibility to Lipopolysaccharides] which results in increased expression of PSTPIP1 mRNA (PMID 35811015)
- [S-(1,2-dichlorovinyl)cysteine co-treated with Lipopolysaccharides] results in decreased expression of PSTPIP1 mRNA (PMID 35811015)
- S-(1,2-dichlorovinyl)cysteine inhibits the reaction [Lipopolysaccharides results in increased expression of PSTPIP2 mRNA] (PMID 35811015)
- [S-(1,2-dichlorovinyl)cysteine co-treated with Lipopolysaccharides] results in increased expression of PTAFR mRNA (PMID 35811015)
- [S-(1,2-dichlorovinyl)cysteine co-treated with Lipopolysaccharides] results in decreased expression of PTCH1 mRNA (PMID 35811015)
- [S-(1,2-dichlorovinyl)cysteine affects the susceptibility to Lipopolysaccharides] which results in increased expression of PTCHD3P2 mRNA (PMID 35811015)
- [S-(1,2-dichlorovinyl)cysteine affects the susceptibility to Lipopolysaccharides] which results in increased expression of PTCHD3P3 mRNA (PMID 35811015)
- [S-(1,2-dichlorovinyl)cysteine co-treated with Lipopolysaccharides] results in decreased expression of PTCHD3P3 mRNA (PMID 35811015)
- S-(1,2-dichlorovinyl)cysteine inhibits the reaction [Lipopolysaccharides results in increased expression of PTGER2 mRNA] (PMID 35811015)
- cordycepin inhibits the reaction [Lipopolysaccharides results in increased expression of PTGER4 mRNA] (PMID 30269738)
- [S-(1,2-dichlorovinyl)cysteine affects the susceptibility to Lipopolysaccharides] which results in increased expression of PTGER4 mRNA (PMID 35811015)
- [S-(1,2-dichlorovinyl)cysteine co-treated with Lipopolysaccharides] results in increased expression of PTGER4 mRNA (PMID 35811015)
- Simvastatin inhibits the reaction [Lipopolysaccharides results in increased expression of PTGES protein] (PMID 17038636)
- 2-(4-chloro-6-(2,3-dimethylphenylamino)pyrimidin-2-ylthio)octanoic acid inhibits the reaction [[Lipopolysaccharides results in increased activity of PTGES2 protein] which results in increased chemical synthesis of Dinoprostone] (PMID 19934399)
- [Lipopolysaccharides results in increased activity of PTGES2 protein] which results in increased chemical synthesis of Dinoprostone (PMID 19934399)
- S-(1,2-dichlorovinyl)cysteine inhibits the reaction [Lipopolysaccharides results in increased expression of PTGES3P1 mRNA] (PMID 35811015)
- S-(1,2-dichlorovinyl)cysteine inhibits the reaction [Lipopolysaccharides results in increased expression of PTGFR mRNA] (PMID 35811015)
- [S-(1,2-dichlorovinyl)cysteine co-treated with Lipopolysaccharides] results in decreased expression of PTGFRN mRNA (PMID 35811015)
- S-(1,2-dichlorovinyl)cysteine inhibits the reaction [Lipopolysaccharides results in increased expression of PTGIR mRNA] (PMID 35811015)
- Amygdalin inhibits the reaction [Lipopolysaccharides results in increased expression of PTGS1 mRNA] (PMID 33149750)
- benzoylpaeoniflorin inhibits the reaction [Lipopolysaccharides results in increased expression of PTGS1 mRNA] (PMID 33149750)
- guizhi-fuling inhibits the reaction [Lipopolysaccharides results in increased expression of PTGS1 mRNA] (PMID 33149750)
- [peoniflorin co-treated with benzoylpaeoniflorin co-treated with Amygdalin] inhibits the reaction [Lipopolysaccharides results in increased expression of PTGS1 mRNA] (PMID 33149750)
- peoniflorin inhibits the reaction [Lipopolysaccharides results in increased expression of PTGS1 mRNA] (PMID 33149750)
- [usnic acid co-treated with Lipopolysaccharides] results in decreased expression of PTGS1 mRNA (PMID 22777745)
- 11-deoxyprostaglandin E1 promotes the reaction [Lipopolysaccharides results in increased expression of PTGS2 mRNA] (PMID 11095985)
- 15-deoxy-delta(12,14)-prostaglandin J2 inhibits the reaction [Lipopolysaccharides results in increased expression of PTGS2 mRNA] (PMID 12604364)
- 1-Methyl-3-isobutylxanthine promotes the reaction [Lipopolysaccharides results in increased expression of PTGS2 mRNA] (PMID 11095985)
- 1-phenyl-6,7-dihydroxy-isochroman inhibits the reaction [Lipopolysaccharides results in increased activity of PTGS2 protein] (PMID 21269535)
- 1-phenyl-6,7-dihydroxy-isochroman inhibits the reaction [[Lipopolysaccharides results in increased activity of PTGS2 protein] which results in increased chemical synthesis of Dinoprostone] (PMID 21269535)
- 1-phenyl-6,7-dihydroxy-isochroman inhibits the reaction [[Lipopolysaccharides results in increased activity of PTGS2 protein] which results in increased chemical synthesis of Thromboxane A2] (PMID 21269535)
- 2-(4-chloro-6-(2,3-dimethylphenylamino)pyrimidin-2-ylthio)octanoic acid inhibits the reaction [[Lipopolysaccharides results in increased activity of PTGS2 protein] which results in increased chemical synthesis of Thromboxane B2] (PMID 19934399)
- 4-(4-fluorophenyl)-2-(4-hydroxyphenyl)-5-(4-pyridyl)imidazole inhibits the reaction [Lipopolysaccharides results in increased expression of PTGS2 protein] (PMID 24967690)
- (4-(5-(4-fluorophenyl)-2-methylsulfanyl-3H-imidazol-4-yl)pyridin-2-yl)-(1-phenylethyl)amine inhibits the reaction [Lipopolysaccharides results in increased expression of PTGS2 protein] (PMID 21911040)
- 6-(4-fluorophenyl)-2,3-dihydro-5-(4-pyridinyl)imidazo(2,1-b)thiazole inhibits the reaction [Lipopolysaccharides results in increased expression of PTGS2 protein] (PMID 7575673)
- acetovanillone inhibits the reaction [Lipopolysaccharides results in increased expression of PTGS2 protein] (PMID 24967690)
- Acetylcysteine inhibits the reaction [Lipopolysaccharides results in increased expression of PTGS2 protein] (PMID 24967690)
- [Adenosine Triphosphate co-treated with Lipopolysaccharides] results in increased expression of PTGS2 protein (PMID 24149798)
- alloin inhibits the reaction [Lipopolysaccharides results in increased expression of PTGS2 mRNA] (PMID 30769049)
- Amygdalin inhibits the reaction [Lipopolysaccharides results in increased expression of PTGS2 mRNA] (PMID 33149750)
- Arachidonic Acid inhibits the reaction [Lipopolysaccharides results in increased expression of PTGS2 mRNA] (PMID 15684433)
- BAY 11-7085 inhibits the reaction [[Lipopolysaccharides co-treated with Tetradecanoylphorbol Acetate] results in increased expression of PTGS2 mRNA] (PMID 21807015)
- BAY 11-7085 inhibits the reaction [[Lipopolysaccharides co-treated with Tetradecanoylphorbol Acetate] results in increased expression of PTGS2 protein] (PMID 21807015)
- Bee Venoms inhibits the reaction [[Lipopolysaccharides results in increased expression of PTGS2 protein] which results in increased chemical synthesis of Dinoprostone] (PMID 15529353)
- benzoylpaeoniflorin inhibits the reaction [Lipopolysaccharides results in increased expression of PTGS2 mRNA] (PMID 33149750)
- Berberine inhibits the reaction [Lipopolysaccharides results in increased expression of PTGS2 mRNA] (PMID 40010574)
- Berberine inhibits the reaction [Lipopolysaccharides results in increased expression of PTGS2 protein] (PMID 40010574)
- bicalutamide inhibits the reaction [Dihydrotestosterone inhibits the reaction [Lipopolysaccharides results in increased expression of PTGS2 mRNA]] (PMID 16317058)
- Bresol inhibits the reaction [Lipopolysaccharides results in increased expression of PTGS2 protein] (PMID 21854221)
- Bucladesine promotes the reaction [Lipopolysaccharides results in increased expression of PTGS2 mRNA] (PMID 11095985)
- butaprost promotes the reaction [Lipopolysaccharides results in increased expression of PTGS2 mRNA] (PMID 11095985)
- Cholera Toxin promotes the reaction [Lipopolysaccharides results in increased expression of PTGS2 mRNA] (PMID 11095985)
- cinnamaldehyde inhibits the reaction [[Lipopolysaccharides co-treated with Tetradecanoylphorbol Acetate] results in increased expression of PTGS2 mRNA] (PMID 21807015)
- cinnamaldehyde inhibits the reaction [[Lipopolysaccharides co-treated with Tetradecanoylphorbol Acetate] results in increased expression of PTGS2 protein] (PMID 21807015)
- citronellol inhibits the reaction [Lipopolysaccharides results in increased expression of PTGS2 mRNA] (PMID 21597168)
- cordycepin inhibits the reaction [Lipopolysaccharides results in increased expression of PTGS2 mRNA] (PMID 28962083, 30269738)
- cordycepin inhibits the reaction [Lipopolysaccharides results in increased expression of PTGS2 protein] (PMID 30269738)
- Cycloheximide inhibits the reaction [Lipopolysaccharides results in increased expression of and results in increased activity of PTGS2 protein] (PMID 7575673)
- Dactinomycin inhibits the reaction [Lipopolysaccharides results in increased expression of PTGS2 mRNA] (PMID 24967690)
- Dexamethasone inhibits the reaction [Lipopolysaccharides results in increased expression of and results in increased activity of PTGS2 protein] (PMID 7575673)
- Dihydrotestosterone inhibits the reaction [Lipopolysaccharides results in increased expression of PTGS2 mRNA] (PMID 16317058)
- Dinoprostone inhibits the reaction [N-(2-cyclohexyloxy-4-nitrophenyl)methanesulfonamide inhibits the reaction [Lipopolysaccharides results in increased expression of PTGS2 mRNA]] (PMID 11095985)
- Dinoprostone promotes the reaction [Lipopolysaccharides results in increased expression of PTGS2 mRNA] (PMID 11095985)
- dorsomorphin inhibits the reaction [Berberine inhibits the reaction [Lipopolysaccharides results in increased expression of PTGS2 mRNA]] (PMID 40010574)
- dorsomorphin inhibits the reaction [Berberine inhibits the reaction [Lipopolysaccharides results in increased expression of PTGS2 protein]] (PMID 40010574)
- Eicosapentaenoic Acid inhibits the reaction [Lipopolysaccharides results in increased expression of PTGS2 mRNA] (PMID 15684433)
- entinostat inhibits the reaction [Lipopolysaccharides results in increased expression of PTGS2 mRNA] (PMID 20421217)
- Eugenol inhibits the reaction [[Lipopolysaccharides co-treated with Tetradecanoylphorbol Acetate] results in increased expression of PTGS2 mRNA] (PMID 21807015)
- Eugenol inhibits the reaction [[Lipopolysaccharides co-treated with Tetradecanoylphorbol Acetate] results in increased expression of PTGS2 protein] (PMID 21807015)
- Eugenol inhibits the reaction [Lipopolysaccharides results in increased expression of PTGS2 mRNA] (PMID 17509409)
- eupafolin inhibits the reaction [Lipopolysaccharides results in increased expression of PTGS2 mRNA] (PMID 24967690)
- eupafolin inhibits the reaction [Lipopolysaccharides results in increased expression of PTGS2 protein] (PMID 24967690)
- Fatty Acids, Unsaturated inhibits the reaction [Lipopolysaccharides results in increased expression of PTGS2 mRNA] (PMID 15684433)
- Flufenamic Acid inhibits the reaction [Lipopolysaccharides results in increased expression of PTGS2 protein] (PMID 10866999)
- Flurbiprofen inhibits the reaction [[Lipopolysaccharides results in increased expression of PTGS2 mRNA] which results in increased chemical synthesis of Dinoprostone] (PMID 11095985)
- fluridone inhibits the reaction [Lipopolysaccharides results in increased expression of PTGS2 mRNA] (PMID 24211328)
- fluridone inhibits the reaction [Lipopolysaccharides results in increased expression of PTGS2 protein] (PMID 24211328)
- geraniol inhibits the reaction [Lipopolysaccharides results in increased expression of PTGS2 mRNA] (PMID 21597168)
- glucosamine 6-O-sulfate inhibits the reaction [Lipopolysaccharides results in increased expression of PTGS2 mRNA] (PMID 21877189)
- glucosamine 6-O-sulfate inhibits the reaction [Lipopolysaccharides results in increased expression of PTGS2 protein] (PMID 21877189)
